Toxic Effects and Tumor Promotion Activity of Marine Phytoplankton Toxins: A Review
Toxic Effects and Tumor Promotion Activity of Marine Phytoplankton Toxins: A Review. Biswajita Pradhan, et al. Toxins (Basel). 2022 Jun;14(6):397. PMC9229940, F3

Okadaic acid (OA), microcystin and nodularin are involved in oxidative stress and the generation of reactive oxygen species (ROS), resulting in several toxicities to organisms. The toxins induce oxidative stress, damage macromolecules such as proteins, lipids, and DNA, and inhibit protein folding activity. It also decreases the activity of DNA repair enzymes that influence cell cycle proliferation and trigger carcinogenesis. OA and nodularin weaken the enzymatic and non-enzymatic antioxidant enzymes, triggering apoptosis and excessive ROS production. ROS generation has also been examined in the context of the JNK pathway leading to apoptosis via activating downstream transcription factors AP-1 and Bid. ROS causes mitochondrial dysfunction, induces the mitochondrial permeability transition (MPT) pathway, a Ca2+ dependent pathway, and triggers apoptosis. Mitochondrial dysfunction inhibits oxidative phosphorylation and ATP synthesis, which finally causes apoptosis. Eventually, ROS enters other pathways and triggers apoptosis.

Text mining of the figure suggests these Homo sapiens genes: CAT, VIT, BID
